orcinol
Homo sapiens, Comparative Toxicogenomics Database, MeSH C005282

Orcinol results in decreased activity of protein:
- CYP1A1 (PMID 24667653)
